Organism: Saccharomyces cerevisiae (strain RM11-1a) (Baker's yeast)

Sub-pathway: L-methionine from S-methyl-5-thio-alpha-D-ribose 1-phosphate
Step 1 of 6: Methylthioribose-1-phosphate isomerase, gene MRI1, UniProt B3LK82, EC 5.3.1.23
  5-(methylsulfanyl)-alpha-D-ribose 1-phosphate = 5-(methylsulfanyl)-D-ribulose 1-phosphate [RHEA:19989]
  Location: Cytoplasm. Nucleus
  Function: Catalyzes the interconversion of methylthioribose-1-phosphate (MTR-1-P) into methylthioribulose-1-phosphate (MTRu-1-P).
  Evidence for the pathway: by sequence model
Step 2 of 6: Methylthioribulose-1-phosphate dehydratase, gene MDE1, UniProt B3LQB9, EC 4.2.1.109
  5-(methylsulfanyl)-D-ribulose 1-phosphate = 5-methylsulfanyl-2,3-dioxopentyl phosphate + H2O [RHEA:15549]
  Cofactors: Zn(2+)
  Location: Cytoplasm
  Evidence for the pathway: by sequence model
Step 3 of 6: Enolase-phosphatase E1, gene UTR4, UniProt B3LRX9, EC 3.1.3.77
  5-methylsulfanyl-2,3-dioxopentyl phosphate + H2O = 1,2-dihydroxy-5-(methylsulfanyl)pent-1-en-3-one + phosphate [RHEA:21700]
  Cofactors: Mg(2+)
  Location: Cytoplasm. Nucleus
  Evidence for the pathway: by sequence model
Step 4 of 6: Enolase-phosphatase E1, gene UTR4, UniProt B3LRX9, EC 3.1.3.77
  5-methylsulfanyl-2,3-dioxopentyl phosphate + H2O = 1,2-dihydroxy-5-(methylsulfanyl)pent-1-en-3-one + phosphate [RHEA:21700]
  Cofactors: Mg(2+)
  Location: Cytoplasm. Nucleus
  Function: Bifunctional enzyme that catalyzes the enolization of 2,3-diketo-5-methylthiopentyl-1-phosphate (DK-MTP-1-P) into the intermediate 2-hydroxy-3-keto-5-methylthiopentenyl-1-phosphate (HK-MTPenyl-1-P), which is then dephosphorylated to form the acireductone 1,2-dihydroxy-3-keto-5-methylthiopentene (DHK-MTPene).
  Evidence for the pathway: by sequence model

Pathway: L-methionine biosynthesis via salvage pathway (amino-acid biosynthesis) in Saccharomyces cerevisiae (strain RM11-1a) (Baker's yeast).
